Organism: Photorhabdus laumondii subsp. laumondii (strain DSM 15139 / CIP 105565 / TT01) (Photorhabdus luminescens subsp. laumondii)

Member: Phosphatidylglycerol--prolipoprotein diacylglyceryl transferase, gene lgt (plu0622), UniProt Q7N8U5, EC 2.5.1.145
  L-cysteinyl-[prolipoprotein] + a 1,2-diacyl-sn-glycero-3-phospho-(1'-sn-glycerol) = an S-1,2-diacyl-sn-glyceryl-L-cysteinyl-[prolipoprotein] + sn-glycerol 1-phosphate + H(+) [RHEA:56712]
  Location: Cell inner membrane; Multi-pass membrane protein
  Function: Catalyzes the transfer of the diacylglyceryl group from phosphatidylglycerol to the sulfhydryl group of the N-terminal cysteine of a prolipoprotein, the first step in the formation of mature lipoproteins.
  Evidence for the pathway: by sequence model

Pathway: lipoprotein biosynthesis (diacylglyceryl transfer) (protein modification) in Photorhabdus laumondii subsp. laumondii (strain DSM 15139 / CIP 105565 / TT01) (Photorhabdus luminescens subsp. laumondii).
